# Low-affinity inorganic phosphate transporter 1 (pitA, Z4893, UniProt P0AFJ9)

Organism: Escherichia coli K-12 MG1655
Location: Cell inner membrane; Multi-pass membrane protein
General function: Involved in inorganic phosphate transmembrane transporter activity
Specific function: Low-affinity inorganic phosphate transport. Can also transport arsenate

## Gene Ontology
Component: cell part; membrane
Function: anion transmembrane transporter activity; inorganic anion transmembrane transporter activity; inorganic phosphate transmembrane transporter activity; ion transmembrane transporter activity; phosphate transmembrane transporter activity; substrate-specific transmembrane transporter activity; transmembrane transporter activity; transporter activity
Process: anion transport; establishment of localization; inorganic anion transport; ion transport; phosphate transport; transport

## References
PMID 11258796, PMID 11206551